MNXR140581: quinol--cytochrome-c reductase

Reaction: 2 PMF [side 1] + an electron-transfer quinol [side 1] + 2 an oxidized c-type cytochrome [side 2] = 2 PMF [side 2] + 2 H(+) [side 2] + an electron-transfer quinone [side 1] + 2 a reduced c-type cytochrome [side 2]
Mass and charge balanced. Transport between compartments.
Compounds:
- PMF (MNXM01; mnx:PMF), H, charge 1, SMILES [H+]
- an electron-transfer quinol (MNXM162252; metacycM:ETR-Quinols), C6H2O2*4, charge 0, SMILES [*]C1=C([*])C(O)=C([*])C([*])=C1O
- an oxidized c-type cytochrome (MNXM230; metacycM:Cytochromes-C-Oxidized), C34H32FeN4O4S2*2, charge -1, SMILES [*]SC(C)C1=C(C)C2=CC3=C(C(C)S[*])C(C)=C4C=C5C(C)=C(CCC(=O)[O-])C6=[N+]5[Fe-]5(N7C(=CC1=[N+]25)C(C)=C(CCC(=O)[O-])C7=C6)N43
- H(+) (MNXM1; mnx:PROTON), H, charge 1, SMILES [H+]
- an electron-transfer quinone (MNXM2824; metacycM:ETR-Quinones), C6O2*4, charge 0, SMILES [*]C1=C([*])C(=O)C([*])=C([*])C1=O
- a reduced c-type cytochrome (MNXM731959; metacycM:Cytochromes-C-Reduced), C34H32FeN4O4S2*2, charge -2, SMILES [*]SC(C)C1=C(C)C2=CC3=C(C(C)S[*])C(C)=C4C=C5C(C)=C(CCC(=O)[O-])C6=[N+]5[Fe-2]5(N7C(=CC1=[N+]25)C(C)=C(CCC(=O)[O-])C7=C6)N43
EC numbers: 7.1.1.8 (quinol--cytochrome-c reductase)

The same reaction in each source database:
- MetaCyc RXN-15816: an electron-transfer quinol [inside] + 2 an oxidized c-type cytochrome [outside] + 2 H+ [inside] => an electron-transfer quinone [inside] + 2 a reduced c-type cytochrome [outside] + 4 H+ [outside]
